(S)-Mandelate (cpd01358) in ModelSEED biochemistry

formula C8H7O3, charge -1, mass 151.0; SMILES O=C([O-])[C@@H](O)c1ccccc1; InChIKey IWYDHOAUDWTVEP-ZETCQYMHSA-M

Synonyms: (2S)-hydroxy(phenyl)acetate; (S)-2-Hydroxy-2-phenylacetate; (S)-2-Hydroxy-2-phenylacetic acid; (S)-2-hydroxy-2-phenylacetate; (S)-2-hydroxy-2-phenylacetic acid; (S)-Mandelic acid; (S)-mandelic acid; L--mandelate

KEGG C01984; MetaCyc CPD-122; ChEBI 17756

Consumed in:
- (S)-Mandelate <=> (R)-Mandelate (rxn02688, EC 5.1.2.2)
- NAD + (S)-Mandelate <=> NADH + H+ + Benzoylformate (rxn02689, EC 1.1.1.-)
- O2 + Tetrahydrobiopterin + (S)-Mandelate => H2O + Dihydrobiopterin + (S)-4-Hydroxymandelate (rxn02690, EC 1.14.16.6)
- (S)-Mandelate + A <=> Benzoylformate + AH2 (rxn06486, EC 1.1.99.31)
- FMN + (S)-Mandelate <=> FMNH2 + Benzoylformate (rxn07479, EC 1.1.99.31)
- O2 + (S)-Mandelate + TETRA-H-BIOPTERIN => H2O + (S)-4-Hydroxymandelate + BIOPTERIN (rxn20167, EC 1.14.16.6)
- (S)-Mandelate + Acceptor <=> Benzoylformate + Donor-H2 (rxn20168, EC 1.1.99.31)
- (S)-Mandelate + Sulfur-Acceptors <=> 2 H+ + Benzoylformate + Donor-H2 (rxn49010)
- O2 + (S)-Mandelate + Tetrahydropteridine <=> (S)-4-Hydroxymandelate + a 4a-hydroxytetrahydropteridine (rxn57648)